# PANCREATITIS, CHRONIC, PROTECTION AGAINST
Organism: Homo sapiens
Source: DisGeNet, disease

Members (3):
CTRC, PRSS1, SPINK1